5-chloro-3-methyl-catechol degradation

Source: MetaCyc pathway diagram

Identifier: PWY-6102

Processes:
1. O2 + 5-chloro-3-methylcatechol => 4-chloro-2-methyl-cis,cis-muconate + 2 H+
   catalysed by: chlorocatechol 1,2-dioxygenase; TfdC
2. 4-chloro-2-methyl-cis,cis-muconate + H+ => 2-(2-chloro-4-methyl-5-oxofuran-2-yl)acetate
   catalysed by: chloromuconate cycloisomerase I; chloromuconate cycloisomerase
3. 2-(2-chloro-4-methyl-5-oxofuran-2-yl)acetate => chloride + H+ + 2-methyl-cis-dienelactone
4. 2-(2-chloro-4-methyl-5-oxofuran-2-yl)acetate => H+ + chloride + 2-methyl-trans-dienelactone
